Palustradienal
KEGG compound C18220

Properties:
Formula: C20H30O
Exact mass: 286.2297
Mol weight: 286.45

Reactions:
Palustradienol <=> Palustradienal (R09109, EC 1.14.13.-)
Palustradienal <=> Palustric acid (R09110)

Pathways:
Diterpenoid biosynthesis (map00904)
Biosynthesis of secondary metabolites (map01110)

Cross-references:
PubChem: 103061402
